(2E,6E)-farnesyl diphosphate = silphinene + diphosphate
Rhea reaction RHEA:78655

Left side:
- (2E,6E)-farnesyl diphosphate [2-trans,6-trans-farnesyl diphosphate(3−)]: CHEBI:175763; formula C15H25O7P2, charge -3; SMILES CC(C)=CCC/C(C)=C/CC/C(C)=C/COP(=O)([O-])OP(=O)([O-])[O-]
Right side:
- silphinene: CHEBI:229523; formula C15H24, charge 0; SMILES C[C@@H]1CC[C@H]2C(C)(C)C[C@]3(C)CC=C[C@]123
- diphosphate [diphosphate(3−)]: CHEBI:33019; formula HO7P2, charge -3; SMILES O=P([O-])([O-])OP(=O)([O-])O
Reaction SMILES (left to right): CC(C)=CCC/C(C)=C/CC/C(C)=C/COP(=O)([O-])OP(=O)([O-])[O-]>>[H][C@@]12CC[C@@H](C)[C@@]13C=CC[C@@]3(C)CC2(C)C.O=P([O-])([O-])OP(=O)([O-])O
Status: approved, chemically balanced.

Enzymes curated in Swiss-Prot (1 proteins, 1 organisms):
- Penicillium patulum (Penicillium griseofulvum): peniA, Silphinene synthase peniA (A0A516F405; physiological direction left-to-right; experimental; PMID:30908782)

Literature: PMID:30908782
